2-(4-morpholinoanilino)-6-cyclohexylaminopurine
Mus musculus, Comparative Toxicogenomics Database, MeSH C484369

Effects on cell and tissue processes:
- 2-(4-morpholinoanilino)-6-cyclohexylaminopurine inhibits the reaction [Vinorelbine affects polar body extrusion after meiotic divisions], in Oocytes (PMID 38851359)
